One subsystem of iEC55989_1330, a genome-scale metabolic model of Escherichia coli 55989: 5 reactions and 1 gene.

reaction | equation | compartment | EC | gene rule | PMID
S-methylmethionine permease (periplasm) | H+ [periplasm] + S-Methyl-L-methionine [periplasm] => H+ [cytosol] + S-Methyl-L-methionine [cytosol] | several | - | - | -
Butyrate transport via proton symport, reversible (periplasm) | Butyrate (n-C4:0) [periplasm] + H+ [periplasm] <=> Butyrate (n-C4:0) [cytosol] + H+ [cytosol] | several | - | - | -
D-allose transport via ABC system (periplasm) | D-Allose [periplasm] + ATP [cytosol] + H2O [cytosol] => ADP [cytosol] + D-Allose [cytosol] + H+ [cytosol] + Phosphate [cytosol] | several | - | - | -
Indole transport via proton symport, irreversible (periplasm) | H+ [cytosol] + Indole [cytosol] => H+ [periplasm] + Indole [periplasm] | several | - | acrA [EC55989_0476] | -
Acetoacetate transport via proton symport  (periplasm) | Acetoacetate [periplasm] + H+ [periplasm] <=> Acetoacetate [cytosol] + H+ [cytosol] | several | - | - | -

Subsystem: Transport; Inner Membrane